Protein: TOP2A (DNA topoisomerase II alpha)
Species: Homo sapiens
Database: PhosphoSitePlus regulatory sites
Protein type: EC 5.99.1.3; Isomerase
UniProt: P11388

Modified sites with a known effect (11):
- K662 sumoylation: KKQIDDRkEWLTNFM | domain TOPRIM_C | function: activity, induced; intracellular localization | note: influences mitotic localization of TOP2A | PMID 30871006
- S1106 phosphorylation: DEEENEEsDNEKETE | domain DNA_topoisoIV | function: molecular association, regulation; enzymatic activity, induced | other binding: DNA (induced) | PMID 12569090; 19043076
- S1213 phosphorylation: QMAEVLPsPRGQRVI | function: intracellular localization | process: cell cycle regulation | PMID 11699638; 27407105; 30871006
- K1240 sumoylation: KKNKKKIkNENTEGS | function: intracellular localization | note: influences mitotic localization of TOP2A | PMID 30871006
- T1244 phosphorylation: KKIKNENtEGSPQED | function: sumoylation | process: cell cycle regulation | note: influences sumoylation of K1240 | PMID 30871006
- S1247 phosphorylation: KNENTEGsPQEDGVE | function: sumoylation; intracellular localization | process: cell cycle regulation | PMID 30871006
- S1337 phosphorylation: LDSDEDFsDFDEKTD | function: intracellular localization; enzymatic activity, induced | process: cell cycle regulation; apoptosis, induced | note: required for normal sister chromatid segregationi late mitosis | PMID 18171681
- T1343 phosphorylation: FSDFDEKtDDEDFVP | function: intracellular localization | PMID 11699638
- S1361 phosphorylation: SPPKTKTsPKLSNKE | function: protein degradation; molecular association, regulation; ubiquitination | protein binding: FBXW7 (induced) | PMID 21254166
- S1365 phosphorylation: TKTSPKLsNKELKPQ | function: protein degradation; molecular association, regulation; ubiquitination; phosphorylation | protein binding: FBXW7 (induced) | PMID 21254166
- S1525 phosphorylation: PIKYLEEsDEDDLF_ | function: molecular association, regulation; intracellular localization; enzymatic activity, induced | process: cell cycle regulation; chromatin organization, altered; apoptosis, induced | protein binding: MDC1 (induced) | note: required for the decatenation checkpoint; required for normal sister chromatid segregationi late mitosis | PMID 18171681; 19098900; 27407105
